Putative transport protein YbjL (ybjL, b0847, UniProt P60869)

Organism: Escherichia coli K-12 MG1655
General function: regulation of potassium ion transport

Gene Ontology
Function: cation transmembrane transporter activity; integral component of membrane; plasma membrane; potassium channel regulator activity; potassium ion transport; regulation of potassium ion transport